EC 1.3.1.41: xanthommatin reductase (BRENDA)
Reaction: 5,12-Dihydroxanthommatin + NAD+ = Xanthommatin + NADH + H+
Class: Oxidoreductases > Acting on the CH-CH group of donors > With NAD+ or NADP+ as acceptor
Synonyms: reductase, xanthommatin
MetaCyc pathways: xanthommatin biosynthesis

Santoro, P.; Parisi, G. A new enzyme from Drosophila melanogaster: in vitro conversion of xanthommatin into its dihydroform by means of xanthommatin reductase (1986), J. Exp. Zool., 239, 169-173.
Organisms: Drosophila melanogaster
Natural substrates and products: xanthommatin + NADH -> 5,12-dihydroxanthommatin + NAD+ (the reduction of xanthommatin is probably a crucial step for the subsequent pigment deposition)
Substrates and products: xanthommatin + NADH -> 5,12-dihydroxanthommatin + NAD+
Cofactors: NADH
Inhibitors (-): 2-Amino-4-hydroxypteridine (0.01 mM, competitive, 31% inhibition); biopterin (0.0126 mM, competitive, 39% inhibition); FAD (0.048 mM, competitive, 50% inhibition); FMN (0.048 mM, competitive, 50% inhibition); p-chloromercuribenzoate (0.0035 mM, competitive, 85% inhibition)
Specific activity: 51 µmol/min/mg
Temperature optimum: 37 °C (assay at)
Thermal stability: 45 °C (stable)
Purification: partial

Santoro, P.; Parisi, G. Biosynthesis of dihydroxanthommatin (1987), Insect Biochem., 17, 635-638.
Organisms: Drosophila melanogaster
Natural substrates and products: xanthommatin + NADH -> 5,12-dihydroxanthommatin + NAD+
Cofactors: NADH
Inhibitors (-): 2-Amino-4-hydroxypteridine; biopterin; FAD; FMN; p-chloromercuribenzoate
KM: 0.0128 mM for Xanthommatin
Specific activity: 7 µmol/min/mg
Molecular weight: 55000 Da (gel filtration)
Purification: partial